Large-scale DNA engineering strategies utilizing CRISPR systems, either through the induction of double-strand breaks or via DNA break-free approaches
Advances in large-scale DNA engineering with the CRISPR system. Lee Wha Gwon, et al. Exp Mol Med. 2025 Sep;57(9). PMC12508223, F3

a, The CRISPR–Cas9 system induces double-strand breaks in target DNA using reprogrammed guide RNAs, enabling effective genome editing through DNA repair pathways such as NHEJ or homology-directed repair (HDR). The activation of each DNA repair pathway is intricately regulated in a cell-cycle-dependent manner, with distinct mechanisms predominating at specific phases. b, HDR enables high-fidelity integration of donor DNA by leveraging homology arms that are complementary to the genomic regions flanking the target locus, facilitating sequence-specific recombination. c, Homology-independent targeted integration (HITI) achieves targeted donor DNA insertion through the NHEJ pathway. The donor template is designed to contain sequences identical to the endogenous cleavage site, thereby enabling orientation-specific and precise integration. d, Type I-F CRISPR-associated transposase (CAST) enables double-strand break-free genomic integration via a multisubunit cascade complex that recognizes the target DNA through a CRISPR RNA (crRNA). Upon target engagement, the ATP-dependent recruitment of TnsC facilitates the bridging of the cascade complex to the transposition machinery. The target site of the donor DNA is accurately recognized and precisely cleaved by TnsA and TnsB, thereby allowing unidirectional integration at the target locus through a single TnsC-dependent mechanism. e, Type V-K CAST utilizes a single-effector Cas12k protein to mediate crRNA-guided target recognition. In the absence of TnsA, complete excision of the donor DNA is precluded, resulting in integration through a cointegration mechanism. TnsC assembles into ATP-dependent filaments along the DNA substrate, promoting accurate target site selection and stabilizing the integration process. LE, left end; RE, right end. The figures were created using BioRender software (BioRender.com)
